New Faces of old Friends: Emerging new Roles of RNA-Binding Proteins in the DNA Double-Strand Break Response
New Faces of old Friends: Emerging new Roles of RNA-Binding Proteins in the DNA Double-Strand Break Response. Julie A. Klaric, et al. Front Mol Biosci. 2021;8:668821. PMC8138124, F1

Overview of the chromatin-based DSB response. (A) DSB signaling is initiated by the MRN complex, which senses DSBs and recruits the ATM kinase to the damaged chromatin. Here, ATM phosphorylates the histone H2A variant H2A.X to form γ-H2AX, which in turn is recognized by MDC1. MDC1 is constitutively phosphorylated by CK2 (not shown) and activates a positive feedback loop by recruiting more MRN and ATM to the break site. In addition, MDC1 is phosphorylated by ATM, and this phosphorylation event triggers the recruitment of the E3 ubiquitin ligase RNF8. RNF8 in turn ubiquitylates histone H1, which is then bound by a second E3 ubiquitin ligase called RNF168. RNF168 ubiquitylates histone H2A at residues K13/K15 (H2AubK13/15). The resulting ubiquitin signal is bound by multiple proteins, including RNF168 itself (to create a second positive feedback loop that locally amplifies the DNA damage signal) and the DSB repair pathway choice proteins BRCA1 and 53BP1. BRCA1 recognizes ubiquitylated chromatin via its interaction partner RAP80 and promotes HR-mediated DSB repair. In contrast, 53BP1is enriched at damaged chromatin by simultaneously binding to RN168-ubiquitylated H2A and to constitutively methylated histone H4K20me2, and promotes NHEJ-mediated DSB repair. CIRBP, WRAP53, and FUS are examples of RBPs that modulate DSB signaling. CIRBP enhances the accumulation of MRN-ATM at the DSB site, while WRAP53 facilitates RNF8 recruitment by stabilizing the MDC1-RNF8 interaction. FUS likely promotes the retention of signaling and repair factors by participating in phase separation around the break DSB site. (B) NHEJ-mediated DSB repair is initiated when DSB ends are recognized by the KU proteins, followed by recruitment of the kinase DNA-PKcs. KU-DNA-PKcs mostly act as a scaffold to recruit numerous DNA end-processing factors (including TdT and many others such as DNA polymerases λ and μ, Artemis, PNKP, and TDP1; not shown) that create DNA ends compatible for re-ligation. Following DNA end-processing, the DNA ligation complex XLF-XRCC4-DNA ligase IV is recruited to the DSB to re-join the broken DNA ends. Numerous RBPs promote NHEJ. For example, FUS enhances NHEJ by recruiting the histone deacetylase HDAC1 and as such enhancing local chromatin remodeling. RBMX binds to DSB ends to prevent DNA end-resection. PRPF19 recruits the histone methyltransferase SETMAR, which enhances the recruitment of NHEJ factors such as KU, and also binds to the DNA end-processing factor TdT. TDP43, RBM14, and SFPQ-NONO act as scaffolds that stabilize the assembly of the DNA ligation complex. (C) HR-directed DSB repair is initiated by extensive DNA end-resection by the nucleases CtIP, MRE11 (which is part of the MRN complex), EXO1 and DNA2-BLM. DNA end-resection generates long single-stranded DNA overhangs that are rapidly bound by RPA. Next, with the help of numerous mediator complexes, including the BRCA2-PALB2-BRCA1 and the RAD51 paralog complexes, RPA is exchanged for the DNA recombinase RAD51. The resulting RAD51 nucleoprotein filament then searches for homologous sequences elsewhere in the genome (usually the sister chromatid), where it then catalyzes strand invasion to form a DNA crossover called a Holliday junction. This generates a primer for DNA synthesis (dashed lines), which is extended by branch migration away from the crossover site. After DNA repair, the joint DNA molecules are resolved by cleavage of the crossed or non-crossed DNA strands (black arrowheads). The RBPs hnRNP UL 1 and 2 enhance DNA end-resection by stimulating BLM recruitment. hnRNPC, GEMIN2 and SFPQ support the formation of the RAD51 nucleoprotein filament. In addition, GEMIN2, SFPQ, and FUS also stimulate strand exchange. Note that DSB signaling and repair reaction require many additional factors, posttranslational modifications and various species of local non-coding RNAs that are not depicted. Selected RBPs that participate in the chromatin-based response are highlighted in red in all three panels. Additional RBPs that participate in DSB signal transduction and repair are listed in .

Text mining of the figure suggests these Homo sapiens genes: ATM, MDC1, CIRBP, FUS, PARP1, RNF8, WRAP53, BRCA1, RNF168, HDAC1, SETMAR, PRPF19, MATR3, RBMX, RBM14, NONO, SFPQ, AN, BLM, DNA2, EXO1, BRCA2, PALB2, GEMIN2, RAD51
